Effects of MSC-derived immunomodulatory and growth factors on survival, migration, phenotype and function of immune cells and parenchymal cells in inflamed and injured lacrimal and salivary glands
Targeted Therapy for Severe Sjogren’s Syndrome: A Focus on Mesenchymal Stem Cells. Carl Randall Harrell, et al. Int J Mol Sci. 2024 Dec;25(24). PMC11677171, F1

The effects of MSC-derived immunomodulatory and growth factors on survival, migration, phenotype and function of immune cells and parenchymal cells in inflamed and injured lacrimal and salivary glands. MSC-derived HGF, TGF-β, IGF and bGFGF bind to their receptors on injured cells of the ocular surface, salivary and lacrimal glands, activate PI3K kinase which produces PIP3 that induces activation of Akt kinase. Akt then phosphorylates and inhibits pro-apoptotic factors Bad, FOXO, and ASK1, thereby preventing apoptosis of injured cells in the corneas, salivary and lacrimal glands. When MSC-derived IL-1Ra binds to IL-1R on endothelial cells of lacrimal and salivary glands, it blocks the interaction of IL-1β with IL-1R. Similarly, MSC-sourced sTNFR prevents TNF-α from binding to its receptor on endothelial cells. In this way, MSC-derived IL-1Ra and sTNFR reduce influx of circulating leucocytes in inflamed lacrimal and salivary glands of pSS patients. MSC-derived TGF-β prevents proliferation and expansion of inflammatory, IFN-γ-producing Th1 and IL-17-producing Th17 cells by inhibiting Jak-Stat signaling pathway, causing cell cycle arrest in these inflammatory cells. MSC-derived IL-10 promotes the development of tolerogenic DCs which support differentiation of naïve CD4+ T cells into immunosuppressive FoxP3+ Tregs. MSC-sourced IDO prevents transdifferentiation of Tregs in Th17 cells and increases Tregs/Th17 cell ratio in inflamed and injured lacrimal and salivary glands, crucially contributing to the creation of immunosuppressive environment. MSC-sourced pro-angiogenic factors (VEGF, angiopoietin, HGF, bFGF, PDGF) promote survival and proliferation of endothelial cells, increase blood flow and provide nutrients for enhanced regeneration of injured cells in the corneas, salivary and lacrimal glands

Candidate Homo sapiens genes, from OCR of the figure and alias matching: HGF, MSC, FOXP3, BAD
